Organism: Arabidopsis thaliana
Source: PlantGSEA

Genes (13):
- AT4G33355 (Bifunctional inhibitor/lipid-transfer protein/seed storage 2S albumin superfamily protein)
- AT5G01870 (Bifunctional inhibitor/lipid-transfer protein/seed storage 2S albumin superfamily protein)
- LTP5 (lipid transfer protein 5)
- LTP3 (lipid transfer protein 3)
- AT4G08530 (non-specific lipid-transfer-like protein)
- LTP2 (lipid transfer protein 2)
- LP1 (lipid transfer protein 1)
- LTP4 (lipid transfer protein 4)
- LTP (lipid transfer protein)
- AT2G15325 (Bifunctional inhibitor/lipid-transfer protein/seed storage 2S albumin superfamily protein)
- LTP6 (lipid transfer protein 6)
- AT2G18370 (Bifunctional inhibitor/lipid-transfer protein/seed storage 2S albumin superfamily protein)
- LTP12 (lipid transfer protein 12)

Set: ACYL_LIPID_METABOLISM_FAMILY_LIPID_TRANSFER_PROTEIN_TYPE_1
Acyl Lipid Metabolism Family ,Lipid Transfer Protein type 1
Collection: other
